Chorismate biosynthesis in Methylibium petroleiphilum (strain ATCC BAA-1232 / LMG 22953 / PM1)

Class: Metabolic intermediate biosynthesis

Sub-pathway: chorismate from D-erythrose 4-phosphate and phosphoenolpyruvate
Step 4 of 7: Shikimate dehydrogenase (NADP(+)), gene aroE (Mpe_A3201), UniProt A2SKR5, EC 1.1.1.25
  shikimate + NADP(+) = 3-dehydroshikimate + NADPH + H(+) [RHEA:17737]
  Function: Involved in the biosynthesis of the chorismate, which leads to the biosynthesis of aromatic amino acids. Catalyzes the reversible NADPH linked reduction of 3-dehydroshikimate (DHSA) to yield shikimate (SA).
  Evidence for the pathway: by sequence model
Step 7 of 7: Chorismate synthase, gene aroC (Mpe_A1425), UniProt A2SFP8, EC 4.2.3.5
  5-O-(1-carboxyvinyl)-3-phosphoshikimate = chorismate + phosphate [RHEA:21020]
  Cofactors: FMNH2
  Function: Catalyzes the anti-1,4-elimination of the C-3 phosphate and the C-6 proR hydrogen from 5-enolpyruvylshikimate-3-phosphate (EPSP) to yield chorismate, which is the branch point compound that serves as the starting substrate for the three terminal pathways of aromatic amino acid biosynthesis. This reaction introduces a second double bond into the aromatic ring system.
  Evidence for the pathway: by sequence model
